MNXR183107: reaction in the MetaNetX namespace

Reaction: UDP + a neolactoside VI(3)-alpha-Gal,VI(2)-alpha-Fuc-nLc6Cer(d18:1(4E)) = UDP-alpha-D-galactose + VI2Fuc-nLc6
Not balanced or not checked.
Compounds:
- UDP (MNXM1102128; chebi:58223), C9H11N2O12P2, charge -3, SMILES O=C1C=CN([C@@H]2O[C@H](COP(=O)([O-])OP(=O)([O-])[O-])[C@@H](O)[C@H]2O)C(=O)N1
- a neolactoside VI(3)-alpha-Gal,VI(2)-alpha-Fuc-nLc6Cer(d18:1(4E)) (MNXM163273; chebi:90154), C71H122N3O42*, charge 0, SMILES [*]C(=O)N[C@@H](CO[C@@H]1O[C@H](CO)[C@@H](O[C@@H]2O[C@H](CO)[C@H](O)[C@H](O[C@@H]3O[C@H](CO)[C@@H](O[C@@H]4O[C@H](CO)[C@H](O)[C@H](O[C@@H]5O[C@H](CO)[C@@H](O[C@@H]6O[C@H](CO)[C@H](O)[C@H](O[C@H]7O[C@H](CO)[C@H](O)[C@H](O)[C@H]7O)[C@H]6O[C@@H]6O[C@@H](C)[C@@H](O)[C@@H](O)[C@@H]6O)[C@H](O)[C@H]5NC(C)=O)[C@H]4O)[C@H](O)[C@H]3NC(C)=O)[C@H]2O)[C@H](O)[C@H]1O)[C@H](O)/C=C/CCCCCCCCCCCCC
- UDP-alpha-D-galactose (MNXM1104754; chebi:66914), C15H22N2O17P2, charge -2, SMILES O=C1C=CN([C@@H]2O[C@H](COP(=O)([O-])OP(=O)([O-])O[C@H]3O[C@H](CO)[C@H](O)[C@H](O)[C@H]3O)[C@@H](O)[C@H]2O)C(=O)N1
- VI2Fuc-nLc6 (MNXM735742; seedM:cpd21557)

The same reaction in each source database:
- ModelSEED rxn39643: UDP-galactose + VI2Fuc-nLc6 = UDP + (Gal)4(Glc)1(GlcNAc)2(LFuc)1(Cer)1
